# PPP5C
Organism: Homo sapiens
Modification: dephosphorylation
Protein name: Serine/threonine-protein phosphatase 5

Substrates and sites (the sources may list a subunit or partner of the modifying enzyme):
1. ABCB1: Ser661 [SIGNOR; PMID 24333728]; Ser667 [SIGNOR; PMID 24333728]; Ser671 [SIGNOR; PMID 24333728]
2. CDC37: Ser13 [DEPOD, SIGNOR; PMID 18922470]
3. CILK1: Thr157 [DEPOD, SIGNOR; PMID 16954377]
4. MAP3K5: Thr838 [SIGNOR; PMID 11689443]; Thr842 [SIGNOR; PMID 11689443]
5. MAPT: Ser140 [HPRD; PMID 12435421]; Ser141 [HPRD; PMID 12435421]; Ser144 [HPRD; PMID 12435421, 1330687]; Ser198 [DEPOD, HPRD; PMID 12435421, 16262633]; Ser199 [DEPOD, HPRD; PMID 12435421, 16262633]; Ser202 [DEPOD, HPRD; PMID 12435421, 16262633, 1330687]; Thr205 [DEPOD; PMID 12435421, 16262633]; Thr212 [DEPOD; PMID 12435421, 16262633]; Ser214 [DEPOD; PMID 12435421, 16262633]; Ser235 [DEPOD; PMID 12435421, 16262633]; Ser262 [DEPOD; PMID 12435421, 16262633]; Ser396 [DEPOD; PMID 12435421, 16262633]; Ser404 [DEPOD; PMID 12435421, 16262633]; Ser409 [DEPOD; PMID 12435421, 16262633]; Ser515 [HPRD; PMID 12435421]; Ser516 [HPRD; PMID 12435421]; Ser519 [HPRD; PMID 12435421, 1330687]
6. NR3C1: Ser211 [DEPOD, SIGNOR; PMID 19586900]
7. RAF1: Ser338 [SIGNOR; PMID 16892053]